Novel therapeutic approaches for inclusion body myositis
Novel therapeutic approaches for inclusion body myositis. Thomas E. Lloyd. Curr Opin Rheumatol. ;22(6):658-664. PMC4365473, F1

This model shows an interrelation of pathological hallmarks in sporadic inclusion body myositis (sIBM) including vacuoles, muscle atrophy, degeneration, accumulation of protein aggregates, and inflammation (shown in boxes). The consequences of aging (circled as the ‘initiating’ factor) include reactive oxygen species (ROS) and accumulation of ubiquitinated protein aggregates, degenerating mitochondria, and other macromolecules. In this model, these accumulations are both directly toxic to myofibers and also induce inflammation via induction of NF-κB. Protein aggregates are normally degraded via the ubiquitin–proteasome system (UPS) and autophagy, both of which are induced by the transcription factor FOXO. Growth factors such as IGF-1 stimulate protein synthesis and inhibit autophagy via the PI3K/Akt/TOR pathway to enable muscle growth. Disruption of autophagolysosome degradation may lead to accumulation of these structures as ‘rimmed vacuoles’ in sIBM patients. Thus, autophagy may be tightly regulated in muscle cells such that it is induced during cellular stress to allow degradation of toxic aggregates and inhibited during cell growth to allow synthesis of structural proteins.
